MNXR204642: reaction in the MetaNetX namespace

Reaction: dopamine (MNXM205) [side 1] + L-dopa (MNXM279) [side 2] = dopamine (MNXM205) [side 2] + L-dopa (MNXM279) [side 1]
Mass and charge balanced. Transport between compartments.
Compounds:
- dopamine (MNXM205; chebi:59905), C8H12NO2, charge 1, SMILES [NH3+]CCC1=CC=C(O)C(O)=C1
- L-dopa (MNXM279; chebi:57504), C9H11NO4, charge 0, SMILES [NH3+][C@@H](CC1=CC=C(O)C(O)=C1)C(=O)[O-]

The same reaction in each source database:
- VMH DOPA34DHPHEt: L-dopa [extracellular] + Dopamine [cytosol] => L-dopa [cytosol] + Dopamine [extracellular]
- VMH DOPA34DHPHEtpp: L-dopa [periplasm] + Dopamine [cytosol] => L-dopa [cytosol] + Dopamine [periplasm]
